Pathway figure: TLR4 signaling pathway
Paper: The TLR4-TRIF Pathway Protects against H5N1 Influenza Virus Infection. Kyoko Shinya, et al. J Virol. 2012 Jan;86(1):19-24. PMC3255869, F1
Text mining of the figure suggests these Homo sapiens genes: TLR4, CD14, TIRAP, MYD88
Text mining of the figure suggests these Mus musculus genes: Cd14, Tirap, Myd88

Caption: Schematic diagram of the TLR4 signaling pathway. MD-2 and CD14 (green) are essential for both arms of the TLR4 signaling pathway, whereas MyD88 (purple) and TRIF (blue) are essential for signaling that leads to cytokine/chemokine or type I IFN production, respectively.
